A human signalling or metabolic network element (an asterisk marks a variant)

Definition
F-PP -- NUS1*

Steps
Step 1: The mutant NUS1* fails to act on F-PP (trans, trans-Farnesyl diphosphate).

Variants
  116150v1  NUS1 deficiency

Metabolites
  trans,trans-Farnesyl diphosphate (C00448)

Genes
  NUS1; NUS1, dehydrodolichyl diphosphate synthase subunit (GeneID 116150)

This network is NUS1 deficiency in N-glycan precursor biosynthesis.
KEGG network element N00678, Homo sapiens
Type: Variant

Network maps
  N-Glycan biosynthesis (nt06015)

Pathways
  Terpenoid backbone biosynthesis (hsa00900)

Diseases
  Congenital disorders of glycosylation type I (H00118)

References
  Park EJ et al. Mutation of Nogo-B receptor, a subunit of cis-prenyltransferase, causes a congenital disorder of glycosylation. Cell Metab 20:448-57 (2014) doi:10.1016/j.cmet.2014.06.016
